ModelSEED model template for mycobacteria. Each reaction is followed by the functional roles that bring it into a model.

H2O + NG,NG-Dimethyl-L-arginine => Citrulline + (CH3)2NH (rxn01819; conditional)
  requires: NG,NG-dimethylarginine dimethylaminohydrolase 1 (EC 3.5.3.18)
H2O + D-O-Phosphoserine => Phosphate + D-Serine (rxn02046; conditional)
  requires: Phosphoserine phosphatase rsbX (EC 3.1.3.3)
NADH + 2 O2 + 2 NO <=> NAD + H+ + 2 Nitrate (rxn03990; conditional)
  requires: Flavohemoprotein (Hemoglobin-like protein) (Flavohemoglobin) (Nitric oxide dioxygenase) (EC 1.14.12.17)
NADPH + 2 O2 + 2 NO <=> NADP + H+ + 2 Nitrate (rxn03991; conditional)
  requires: Flavohemoprotein (Hemoglobin-like protein) (Flavohemoglobin) (Nitric oxide dioxygenase) (EC 1.14.12.17)
H2O + 1-dodecanoyl-sn-glycerol 3-phosphate <=> H+ + Glycerol-3-phosphate + ddca (rxn08796; conditional)
  requires: Lysophospholipase (EC 3.1.1.5) OR Lysophospholipase L2 (EC 3.1.1.5)
H2O + 1-tetradecanoyl-sn-glycerol 3-phosphate <=> H+ + Glycerol-3-phosphate + Myristic acid (rxn08797; conditional)
  requires: Lysophospholipase (EC 3.1.1.5) OR Lysophospholipase L2 (EC 3.1.1.5)
H2O + 1-tetradec-7-enoyl-sn-glycerol 3-phosphate => 2 H+ + Glycerol-3-phosphate + tetradecenoate (rxn08798; conditional)
  requires: Lysophospholipase (EC 3.1.1.5) OR Lysophospholipase L2 (EC 3.1.1.5)
H2O + 1-hexadecanoyl-sn-glycerol 3-phosphate <=> 2 H+ + Glycerol-3-phosphate + Palmitate (rxn08799; conditional)
  requires: Lysophospholipase (EC 3.1.1.5) OR Lysophospholipase L2 (EC 3.1.1.5)
H2O + 1-hexadec-9-enoyl-sn-glycerol 3-phosphate <=> 2 H+ + Glycerol-3-phosphate + hexadecenoate (rxn08800; conditional)
  requires: Lysophospholipase (EC 3.1.1.5) OR Lysophospholipase L2 (EC 3.1.1.5)
H2O + 1-octadecanoyl-sn-glycerol 3-phosphate <=> H+ + Glycerol-3-phosphate + ocdca (rxn08801; conditional)
  requires: Lysophospholipase (EC 3.1.1.5) OR Lysophospholipase L2 (EC 3.1.1.5)
H2O + 1-octadec-11-enoyl-sn-glycerol 3-phosphate <=> 2 H+ + Glycerol-3-phosphate + octadecenoate (rxn08802; conditional)
  requires: Lysophospholipase (EC 3.1.1.5) OR Lysophospholipase L2 (EC 3.1.1.5)
H2O + 1-Acyl-sn-glycero-3-phosphoethanolamine dodecanoyl <=> H+ + Glycerophosphoethanolamine + ddca (rxn08803; conditional)
  requires: Lysophospholipase (EC 3.1.1.5) OR Lysophospholipase L2 (EC 3.1.1.5)
H2O + 1-Acyl-sn-glycero-3-phosphoethanolamine tetradecanoyl <=> H+ + Glycerophosphoethanolamine + Myristic acid (rxn08804; conditional)
  requires: Lysophospholipase (EC 3.1.1.5) OR Lysophospholipase L2 (EC 3.1.1.5)
H2O + 1-Acyl-sn-glycero-3-phosphoethanolamine tetradec-7-enoyl <=> H+ + Glycerophosphoethanolamine + tetradecenoate (rxn08805; conditional)
  requires: Lysophospholipase (EC 3.1.1.5) OR Lysophospholipase L2 (EC 3.1.1.5)
H2O + 1-Acyl-sn-glycero-3-phosphoethanolamine hexadecanoyl <=> H+ + Palmitate + Glycerophosphoethanolamine (rxn08806; conditional)
  requires: Lysophospholipase (EC 3.1.1.5) OR Lysophospholipase L2 (EC 3.1.1.5)
H2O + 1-Acyl-sn-glycero-3-phosphoethanolamine hexadec-9-enoyl <=> H+ + Glycerophosphoethanolamine + hexadecenoate (rxn08807; conditional)
  requires: Lysophospholipase (EC 3.1.1.5) OR Lysophospholipase L2 (EC 3.1.1.5)
H2O + H+ + L-2-Lysophosphatidylethanolamine => Glycerophosphoethanolamine + ocdca (rxn08808; conditional)
  requires: Lysophospholipase (EC 3.1.1.5) OR Lysophospholipase L2 (EC 3.1.1.5)
H2O + L-2-Lysophosphatidylethanolamine <=> H+ + Glycerophosphoethanolamine + octadecenoate (rxn08809; conditional)
  requires: Lysophospholipase (EC 3.1.1.5) OR Lysophospholipase L2 (EC 3.1.1.5)
H2O + 1-Acyl-sn-glycero-3-phosphoglycerol dodecanoyl <=> H+ + ddca + Glycerophosphoglycerol (rxn08810; conditional)
  requires: Lysophospholipase (EC 3.1.1.5) OR Lysophospholipase L2 (EC 3.1.1.5)
H2O + 1-Acyl-sn-glycero-3-phosphoglycerol tetradecanoyl <=> H+ + Glycerophosphoglycerol + Myristic acid (rxn08811; conditional)
  requires: Lysophospholipase (EC 3.1.1.5) OR Lysophospholipase L2 (EC 3.1.1.5)
H2O + 1-Acyl-sn-glycero-3-phosphoglycerol tetradec-7-enoyl <=> H+ + Glycerophosphoglycerol + tetradecenoate (rxn08812; conditional)
  requires: Lysophospholipase (EC 3.1.1.5) OR Lysophospholipase L2 (EC 3.1.1.5)
H2O + 1-Acyl-sn-glycero-3-phosphoglycerol hexadecanoyl <=> H+ + Palmitate + Glycerophosphoglycerol (rxn08813; conditional)
  requires: Lysophospholipase (EC 3.1.1.5) OR Lysophospholipase L2 (EC 3.1.1.5)
H2O + 1-Acyl-sn-glycero-3-phosphoglycerol hexadec-9-enoyl <=> H+ + Glycerophosphoglycerol + hexadecenoate (rxn08814; conditional)
  requires: Lysophospholipase (EC 3.1.1.5) OR Lysophospholipase L2 (EC 3.1.1.5)
H2O + 1-Acyl-sn-glycero-3-phosphoglycerol octadecanoyl <=> H+ + ocdca + Glycerophosphoglycerol (rxn08815; conditional)
  requires: Lysophospholipase (EC 3.1.1.5) OR Lysophospholipase L2 (EC 3.1.1.5)
H2O + 1-Acyl-sn-glycero-3-phosphoglycerol octadec-11-enoyl <=> H+ + Glycerophosphoglycerol + octadecenoate (rxn08816; conditional)
  requires: Lysophospholipase (EC 3.1.1.5) OR Lysophospholipase L2 (EC 3.1.1.5)
H2O + 2-dodecanoyl-sn-glycerol 3-phosphate <=> 2 H+ + Glycerol-3-phosphate + ddca (rxn08817; conditional)
  requires: Lysophospholipase (EC 3.1.1.5) OR Lysophospholipase L2 (EC 3.1.1.5)
H2O + 2-tetradecanoyl-sn-glycerol 3-phosphate <=> 2 H+ + Glycerol-3-phosphate + Myristic acid (rxn08818; conditional)
  requires: Lysophospholipase (EC 3.1.1.5) OR Lysophospholipase L2 (EC 3.1.1.5)
H2O + 2-tetradec-7-enoyl-sn-glycerol 3-phosphate => 2 H+ + Glycerol-3-phosphate + tetradecenoate (rxn08819; conditional)
  requires: Lysophospholipase (EC 3.1.1.5) OR Lysophospholipase L2 (EC 3.1.1.5)
H2O + 2-hexadecanoyl-sn-glycerol 3-phosphate <=> 2 H+ + Glycerol-3-phosphate + Palmitate (rxn08820; conditional)
  requires: Lysophospholipase (EC 3.1.1.5) OR Lysophospholipase L2 (EC 3.1.1.5)
H2O + 2-hexadec-9-enoyl-sn-glycerol 3-phosphate <=> 2 H+ + Glycerol-3-phosphate + hexadecenoate (rxn08821; conditional)
  requires: Lysophospholipase (EC 3.1.1.5) OR Lysophospholipase L2 (EC 3.1.1.5)
H2O + 2-octadecanoyl-sn-glycerol 3-phosphate <=> 2 H+ + Glycerol-3-phosphate + ocdca (rxn08822; conditional)
  requires: Lysophospholipase (EC 3.1.1.5) OR Lysophospholipase L2 (EC 3.1.1.5)
H2O + 2-octadec-11-enoyl-sn-glycerol 3-phosphate <=> 2 H+ + Glycerol-3-phosphate + octadecenoate (rxn08823; conditional)
  requires: Lysophospholipase (EC 3.1.1.5) OR Lysophospholipase L2 (EC 3.1.1.5)
H2O + 2-Acyl-sn-glycero-3-phosphoethanolamine dodecanoyl <=> H+ + Glycerophosphoethanolamine + ddca (rxn08838; conditional)
  requires: Lysophospholipase (EC 3.1.1.5) OR Lysophospholipase L2 (EC 3.1.1.5)
H2O + 2-Acyl-sn-glycero-3-phosphoethanolamine tetradecanoyl <=> H+ + Glycerophosphoethanolamine + Myristic acid (rxn08839; conditional)
  requires: Lysophospholipase (EC 3.1.1.5) OR Lysophospholipase L2 (EC 3.1.1.5)
H2O + 2-Acyl-sn-glycero-3-phosphoethanolamine tetradec-7-enoyl => H+ + Glycerophosphoethanolamine + tetradecenoate (rxn08840; conditional)
  requires: Lysophospholipase (EC 3.1.1.5) OR Lysophospholipase L2 (EC 3.1.1.5)
H2O + 2-Acyl-sn-glycero-3-phosphoethanolamine (n-C16:0) <=> H+ + Palmitate + Glycerophosphoethanolamine (rxn08841; conditional)
  requires: Lysophospholipase (EC 3.1.1.5) OR Lysophospholipase L2 (EC 3.1.1.5)
H2O + 2-Acyl-sn-glycero-3-phosphoethanolamine hexadec-9-enoyl <=> H+ + Glycerophosphoethanolamine + hexadecenoate (rxn08842; conditional)
  requires: Lysophospholipase (EC 3.1.1.5) OR Lysophospholipase L2 (EC 3.1.1.5)
H2O + 2-Acyl-sn-glycero-3-phosphoethanolamine (n-C18:0) <=> H+ + Glycerophosphoethanolamine + ocdca (rxn08843; conditional)
  requires: Lysophospholipase (EC 3.1.1.5) OR Lysophospholipase L2 (EC 3.1.1.5)
H2O + 2-Acyl-sn-glycero-3-phosphoethanolamine octadec-11-enoyl <=> H+ + Glycerophosphoethanolamine + octadecenoate (rxn08844; conditional)
  requires: Lysophospholipase (EC 3.1.1.5) OR Lysophospholipase L2 (EC 3.1.1.5)
H2O + 2-Acyl-sn-glycero-3-phosphoglycerol dodecanoyl <=> H+ + ddca + Glycerophosphoglycerol (rxn08845; conditional)
  requires: Lysophospholipase (EC 3.1.1.5) OR Lysophospholipase L2 (EC 3.1.1.5)
H2O + 2-Acyl-sn-glycero-3-phosphoglycerol tetradecanoyl <=> H+ + Glycerophosphoglycerol + Myristic acid (rxn08846; conditional)
  requires: Lysophospholipase (EC 3.1.1.5) OR Lysophospholipase L2 (EC 3.1.1.5)
H2O + 2-Acyl-sn-glycero-3-phosphoglycerol tetradec-7-enoyl => H+ + Glycerophosphoglycerol + tetradecenoate (rxn08847; conditional)
  requires: Lysophospholipase (EC 3.1.1.5) OR Lysophospholipase L2 (EC 3.1.1.5)
H2O + 2-Acyl-sn-glycero-3-phosphoglycerol hexadecanoyl <=> H+ + Palmitate + Glycerophosphoglycerol (rxn08848; conditional)
  requires: Lysophospholipase (EC 3.1.1.5) OR Lysophospholipase L2 (EC 3.1.1.5)
H2O + 2-Acyl-sn-glycero-3-phosphoglycerol hexadec-9-enoyl <=> H+ + Glycerophosphoglycerol + hexadecenoate (rxn08849; conditional)
  requires: Lysophospholipase (EC 3.1.1.5) OR Lysophospholipase L2 (EC 3.1.1.5)
H2O + 2-Acyl-sn-glycero-3-phosphoglycerol octadecanoyl <=> H+ + ocdca + Glycerophosphoglycerol (rxn08850; conditional)
  requires: Lysophospholipase (EC 3.1.1.5) OR Lysophospholipase L2 (EC 3.1.1.5)
H2O + 2-Acyl-sn-glycero-3-phosphoglycerol octadec-11-enoyl <=> H+ + Glycerophosphoglycerol + octadecenoate (rxn08851; conditional)
  requires: Lysophospholipase (EC 3.1.1.5) OR Lysophospholipase L2 (EC 3.1.1.5)
H2O [inside] + ATP [inside] + Heme [outside] => ADP [inside] + Phosphate [inside] + Heme [inside] + H+ [inside] (rxn05148; conditional)
  requires: Heme ABC type transporter HtsABC, permease protein HtsC AND Heme ABC type transporter HtsABC, heme-binding protein AND Heme ABC type transporter HtsABC, permease protein HtsB
H2O [inside] + ATP [inside] + Choline [outside] => ADP [inside] + Phosphate [inside] + H+ [inside] + Choline [inside] (rxn05159; conditional)
  requires: (Osmotically activated L-carnitine/choline ABC transporter, substrate-binding protein OpuCC AND Osmotically activated L-carnitine/choline ABC transporter, ATP-binding protein OpuCA AND Osmotically activated L-carnitine/choline ABC transporter, permease protein OpuCD AND Osmotically activated L-carnitine/choline ABC transporter, permease protein OpuCB) OR Choline ABC transport system, ATP-binding protein OpuBA OR Choline transporter, permease protein
H2O [inside] + ATP [inside] + Choline sulfate [outside] => ADP [inside] + Phosphate [inside] + H+ [inside] + Choline sulfate [inside] (rxn05184; conditional)
  requires: (Osmotically activated L-carnitine/choline ABC transporter, substrate-binding protein OpuCC AND Osmotically activated L-carnitine/choline ABC transporter, ATP-binding protein OpuCA AND Osmotically activated L-carnitine/choline ABC transporter, permease protein OpuCD AND Osmotically activated L-carnitine/choline ABC transporter, permease protein OpuCB) OR Choline ABC transport system, ATP-binding protein OpuBA
H2O [inside] + ATP [inside] + crotonobetaine [outside] => ADP [inside] + Phosphate [inside] + H+ [inside] + crotonobetaine [inside] (rxn05192; conditional)
  requires: Glycine betaine ABC transport system, permease protein OpuAB AND Glycine betaine ABC transport system, glycine betaine-binding protein OpuAC AND Glycine betaine ABC transport system, ATP-binding protein OpuAA (EC 3.6.3.32)
H2O [inside] + ATP [inside] + Butyro-betaine [outside] => ADP [inside] + Phosphate [inside] + H+ [inside] + Butyro-betaine [inside] (rxn05193; conditional)
  requires: Glycine betaine ABC transport system, permease protein OpuAB AND Glycine betaine ABC transport system, glycine betaine-binding protein OpuAC AND Glycine betaine ABC transport system, ATP-binding protein OpuAA (EC 3.6.3.32)
L-Glutamine [outside] + Na+ [outside] <=> L-Glutamine [inside] + Na+ [inside] (rxn05216; conditional)
  requires: Sodium/glutamine symporter glnT
H2O [inside] + ATP [inside] + ARSENOBETAINE [outside] => ADP [inside] + Phosphate [inside] + H+ [inside] + ARSENOBETAINE [inside] (rxn05504; conditional)
  requires: Glycine betaine ABC transport system, permease protein OpuAB AND Glycine betaine ABC transport system, glycine betaine-binding protein OpuAC AND Glycine betaine ABC transport system, ATP-binding protein OpuAA (EC 3.6.3.32)
H+ [outside] + ARSENOBETAINE [outside] <=> H+ [inside] + ARSENOBETAINE [inside] (rxn05505; conditional)
  requires: Glycine betaine transporter OpuD

Name of this pathway: Stress Response